Reaction: NADH (MNXM10) + H(+) (MNXM1) + UDP-3-oxo-alpha-D-glucose (MNXM731131) = UDP-alpha-D-glucose (MNXM1364019) + NAD(+) (MNXM8)
Mass and charge balanced.
Compounds:
- NADH (MNXM10; chebi:57945), C21H27N7O14P2, charge -2, SMILES NC(=O)C1=CN([C@@H]2O[C@H](COP(=O)([O-])OP(=O)([O-])OC[C@H]3O[C@@H](N4C=NC5=C4N=CN=C5N)[C@H](O)[C@@H]3O)[C@@H](O)[C@H]2O)C=CC1
- H(+) (MNXM1; mnx:PROTON), H, charge 1, SMILES [H+]
- UDP-3-oxo-alpha-D-glucose (MNXM731131; chebi:71965), C15H20N2O17P2, charge -2, SMILES O=C1C=CN([C@@H]2O[C@H](COP(=O)([O-])OP(=O)([O-])O[C@H]3O[C@H](CO)[C@@H](O)C(=O)[C@H]3O)[C@@H](O)[C@H]2O)C(=O)N1
- UDP-alpha-D-glucose (MNXM1364019; chebi:58885), C15H22N2O17P2, charge -2, SMILES O=C1C=CN([C@@H]2O[C@H](COP(=O)([O-])OP(=O)([O-])O[C@H]3O[C@H](CO)[C@@H](O)[C@H](O)[C@H]3O)[C@@H](O)[C@H]2O)C(=O)N1
- NAD(+) (MNXM8; chebi:57540), C21H26N7O14P2, charge -1, SMILES NC(=O)C1=CC=C[N+]([C@@H]2O[C@H](COP(=O)([O-])OP(=O)([O-])OC[C@H]3O[C@@H](N4C=NC5=C4N=CN=C5N)[C@H](O)[C@@H]3O)[C@@H](O)[C@H]2O)=C1

The same reaction in each source database:
- KEGG: UDP-glucose + NAD+ <=> UDP-3-ketoglucose + NADH + H+
- MetaCyc: UDP-alpha-D-glucose + NAD+ => H+ + UDP-3-dehydro-alpha-D-glucose + NADH
- Rhea: UDP-alpha-D-glucose + NAD(+) = UDP-3-oxo-alpha-D-glucose + NADH + H(+)
- ModelSEED: NAD + UDP-glucose = NADH + H+ + UDP-3-ketoglucose
- ModelSEED: NAD + UDP-GLUCOSE = NADH + H+ + UDP-3-ketoglucose

Names: UDP-glucose:NAD+ 3-oxidoreductase; R06594; RXN-9578.c
EC numbers: 1.1.1.-; 1.1.1.M53
Source identifiers: KEGG R06594, MetaCyc RXN-9578, Rhea 35755, ModelSEED rxn04447, ModelSEED rxn25677
MetaNetX MNXR152427
